EC 2.1.1.343: 8-amino-8-demethylriboflavin N,N-dimethyltransferase

Class: Transferases (EC 2.-.-.-) > Transferring one-carbon groups (EC 2.1.-.-) > Methyltransferases (EC 2.1.1.-)
Reaction catalysed:
- 8-amino-8-demethylriboflavin + 2 S-adenosyl-L-methionine = roseoflavin + 2 S-adenosyl-L-homocysteine + 2 H(+)
Rhea reactions: 8-amino-8-demethylriboflavin + 2 S-adenosyl-L-methionine = roseoflavin + 2 S-adenosyl-L-homocysteine + 2 H(+) (RHEA:51944)
Comments:
- The enzyme, characterized from the soil bacterium Streptomyces davawensis, catalyzes the last two steps in the biosynthesis of the antibiotic roseoflavin.
Pathways recorded on its proteins:
- Antibiotic biosynthesis (1)

Swiss-Prot proteins (1 in 1 organisms):
- Streptomyces davaonensis (strain DSM 101723 / JCM 4913 / KCC S-0913 / 768): rosA (K4RFM2)
